Nek2-mediated GAS2L1 phosphorylation and centrosome-linker disassembly induce centrosome disjunction.
Source: Biofactoid, through Pathway Commons. Organism: Homo sapiens.
The pairs below are inferred automatically from reactions and complexes. Any citations are for those, not for the pair itself.

Relations between its molecules:
- NEK2 controls phosphorylation of GAS2L1 [PMID 18088087, 18220336, 19276368, 19690332, 22424773, 23186163 and 4 more].

Genes (2): GAS2L1, NEK2